Gene cluster studied by experiment.
Organism: Gramella forsetii
Genome: CU207366.1, 3621545-3636631
Loci: GFO_3462-GFO_3468
Evidence: proteome fractionation, mass spectrometry, target decoy database analysis
PMID: 24522261

Genes in order:

GFO_3462, 1-2799 (+): transcription factor, GerE
GFO_3463, 3040-6072 (+): transporter, TC 1.B.14.6.1
GFO_3464, 6083-7564 (+): transporter, TC 8.A.46.1.3
GFO_3465, 7583-10297 (+): conserved hypothetical protein
GFO_3466, 10301-11965 (+): CAZyme, GH16_3
GFO_3467 (bglX), 12026-14299 (+): CAZyme, GH3
GFO_3468, 14299-15087 (+): CAZyme, GH16_3

Name of this entry: beta-glucan degradation locus of Gramella forsetii (PUL0234).